cytisine
Mus musculus, Comparative Toxicogenomics Database, MeSH C004712

Cytisine affects the expression of protein:
- Chrna4, Chrnb2 (PMID 7756618)

Cytisine analog results in decreased secretion of protein:
- Ifng, Tnf (PMID 17630191)

Cytisine analog results in decreased expression of mRNA:
- Tbx21 (PMID 17630191)

Interactions in context:
- cytisine inhibits the reaction [Nicotine results in increased expression of CHRNA4 protein] (PMID 7756618)
- cytisine inhibits the reaction [Nicotine results in increased expression of CHRNB2 protein] (PMID 7756618)

Effects on cell and tissue processes:
- cytisine results in decreased neuron apoptotic process, in Embryonic Structures, Brain, Neurons, Cells, Cultured (PMID 23022271)
